Agenesis of corpus callosum, cardiac, ocular, and genital syndrome
KEGG disease H02508
Category: Congenital malformation

Agenesis of corpus callosum, cardiac, ocular, and genital syndrome (ACOGS) is a multisystemic developmental disorder caused by mutations in CDH2. CDH2 encodes N-cadherin, whose essential roles in neural development include neuronal migration and axon pathfinding.

Genes
- CDH2 (cadherin 2)

Pathways
- Cell adhesion molecule (CAM) interaction (hsa04514)
- Cadherin signaling (hsa04519)

Networks
- Cadherin signaling (nt06549)

Classification
- Human diseases in ICD-11 classification > 20 Developmental anomalies > Multiple developmental anomalies or syndromes > LD2F  Syndromes with multiple structural anomalies, without predominant body system involvement
- Pathway-based classification of diseases > Cellular processes > nt06549  Cadherin signaling

Cross-references
- ICD-11: LD2F.1Y
- OMIM: 618929

References
- Accogli A et al. De Novo Pathogenic Variants in N-cadherin Cause a Syndromic Neurodevelopmental Disorder with Corpus Collosum, Axon, Cardiac, Ocular, and Genital Defects. Am J Hum Genet 105:854-868 (2019) doi:10.1016/j.ajhg.2019.09.005
- Reis LM et al. Novel variants in CDH2 are associated with a new syndrome including Peters anomaly. Clin Genet 97:502-508 (2020) doi:10.1111/cge.13660
